R3hdm1: innate immunity interactions
Curated in InnateDB. Organism: Mus musculus.

Complex of 291 interactors (physical association; G3bp1 rna, Mug1 rna, Sepsecs rna, Kif24 rna, Rtn3 rna, Tmem210 rna, Bpifb5 rna, Bcas1 rna, Mamld1 rna, 4933411K16Rik rna, Mfge8 rna, Tead3 rna, Cope rna, P4htm rna, Dnttip1 rna, Rab11fip2 rna, Dnajc10 rna, Src rna, Fbxo28 rna, Fstl4 rna, Mrpl15 rna, Zc3h10 rna, Mob3b rna, Mt4 rna, Bdkrb1 rna, Hmox1 rna, 6030452D12Rik rna, Ubr3 rna, Ikbke rna, Ctnna1 rna, Dcaf7 rna, Kndc1 rna, Camk1g rna, Dcaf5 rna, Hira rna, Ranbp2 rna, Kpnb1 rna, Mink1 rna, BC025446 rna, 1700019G17Rik rna, Ddx17 rna, Taar9 rna, Pgf rna, Mapk8ip2 rna, Rps2 rna, Slc25a4 rna, Chid1 rna, Slc25a1 rna, Pycrl rna, Tmprss3 rna, Gm6460 rna, Draxin rna, Tnxb rna, Fus rna, Rangap1 rna, Stk17b rna, Gtpbp6 rna, Fgfr4 rna, Miox rna, 2310061C15Rik rna, Tnrc6c rna, Nlrc5 rna, Epn1 rna, Dlst rna, Neu1 rna, Asb13 rna, Rere rna, Luc7l2 rna, Srsf1 rna, Ccnc rna, Ebf4 rna, Chd4 rna, Mknk2 rna, Hadh rna, Scarf2 rna, 2310036O22Rik rna, Acsf2 rna, Cxcr4 rna, Ddi2 rna, Mtch2 rna, Zfp692 rna, Ifngr2 rna, March6 rna, Rundc3a rna, Snhg3 rna, Kpna2 rna, Sox15 rna, BC005537 rna, Hdac10 rna, Pcsk7 rna, Npm3 rna, Pfkl rna, Gabarap rna, Serpina10 rna, Ddx51 rna, Sdk2 rna, Csnk1g2 rna, Pi4ka rna, Rnf115 rna, Sumo3 rna, Gnpat rna, Masp2 rna, Tbrg4 rna, Vamp2 rna, Sdf2l1 rna, Alg9 rna, Cth rna, Parvg rna, Tssk5 rna, Sh3rf1 rna, Zranb2 rna, Sec24c rna, Recql5 rna, Psmd6 rna, Parl rna, Rsl24d1 rna, Rnf5 rna, Mdn1 rna, Rab4b rna, Rexo1 rna, Thumpd3 rna, Atp13a2 rna, Pou2af1 rna, Timm23 rna, Chd3 rna, Tmbim6 rna, Ifrd2 rna, Srsf5 rna, Gnas rna, Smg5 rna, Hnrnpab rna, Mal rna, Pex19 rna, Srpr rna, Rnf4 rna, Olfr1163 rna, Traf2 rna, Bap1 rna, Aspa rna, Shisa5 rna, Acaca rna, Ddx50 rna, Olfr684 rna, Rbx1 rna, Coq6 rna, Dtnb rna, Eif4g1 rna, Morc2a rna, Opn5 rna, Anapc2 rna, Lrrc33 rna, Rabggtb rna, Pdia6 rna, Tcf3 rna, Glt8d1 rna, Wdr61 rna, Inhbb rna, Adnp2 rna, Ilf3 rna, Ubp1 rna, Ranbp3 rna, R3hdm1 rna, Mcm7 rna, Xrn2 rna, Hiat1 rna, Mcm4 rna, Pa2g4 rna, P2rx4 rna, Dand5 rna, Slc29a1 rna, Elovl1 rna, Ccna2 rna, Rbm38 rna, Dtymk rna, Appbp2 rna, ORF61 rna, Mef2d rna, Mkrn1 rna, Tkt rna, Ddx49 rna, Dgkz rna, Amy1 rna, Nat10 rna, Ankzf1 rna, Cabin1 rna, Ptp4a2 rna, Lactb2 rna, Pml rna, Imp3 rna, Polr2d rna, Bst2 rna, Emd rna, 2010204K13Rik rna, D4Wsu53e rna, Lrrc71 rna, Rcl1 rna, Arhgap23 rna, Ahcy rna, Bhlhe40 rna, Cyb5r1 rna, Bag3 rna, Ivns1abp rna, Lphn1 rna, Ak2 rna, Spcs3 rna, Tug1 rna, Nedd8 rna, B4galt1 rna, Pitpnm2 rna, 2410001C21Rik rna, Actc1 rna, Rasal1 rna, Rnf123 rna, TDPOZ1 rna, 1300001I01Rik rna, Xrcc6bp1 rna, Rer1 rna, Cyb5b rna, Pcnp rna, Stmn1 rna, Nup62 rna, Gna11 rna, Ncapd2 rna, Dpp7 rna, Vipas39 rna, Arfgap1 rna, Cd72 rna, Mll2 rna, Klhdc2 rna, Mll3 rna, Rmnd1 rna, 2810008D09Rik rna, Wdr77 rna, Slc35c2 rna, Tlk2 rna, Pdcd6 rna, Irf3 rna, Rgl2 rna, Rrnad1 rna, Clk1 rna, BC005624 rna, Zcchc17 rna, Fermt3 rna, Dync1li1 rna, Ing4 rna, Ace rna, Mettl22 rna, Tef rna, Dnaja3 rna, Pafah1b3 rna, Pdcd11 rna, Atp2a1 rna, Sall1 rna, Ctsa rna, Atg4d rna, Rbm6 rna, Slc25a12 rna, Psmb7 rna, Dctn2 rna, Ino80 rna, Chtop rna, Fbxl3 rna, Bmi1 rna, Csnk1d rna, Arl1 rna, Clcn4-2 rna, Tuba3a rna, Oxct1 rna, Trim25 rna, Tbc1d23 rna, Pnp rna, Mbtd1 rna, Trim11 rna, Akt3 rna, Kif1c rna, Prpsap1 rna, Smap2 rna, Larp1 rna, Olfr456 rna, Supt4h1 rna, Spata2 rna, Uhrf1bp1l rna, Sae1 rna). rna immunoprecipitation, B cell, spleen, PMID 23553835